Ligand: [Leu8]-phyllolitorin
Type: peptide

Targets:
1. BB1 receptor [NMBR] (agonist, full agonist; pIC50 6.5-6.5; human)
2. BB1 receptor [Nmbr] (agonist, full agonist; pIC50 6.8; rat; PMID 21729729)
3. BB1 receptor [Nmbr] (agonist, full agonist; pKi 5.0; rat; PMID 9325344, 10353842)
4. BB2 receptor [Grpr] (agonist, full agonist; pIC50 6.9; rat; PMID 21729729)
5. BB2 receptor [Grpr] (agonist, full agonist; pKi 6.4; rat; PMID 9325344, 10353842)
6. BB2 receptor [GRPR] (agonist, full agonist; pIC50 6.3-6.4; human; PMID 21729729)